One subsystem of Curated model of A. baumannii ATCC 19606 (BioModels MODEL2406250008), a genome-scale metabolic model of Acinetobacter baumannii ATCC 19606 = CIP 70.34 = JCM 6841: 2 reactions and 4 genes.

1. L-Valine:proton symporter
   External L-Valine [extracellular] + External H+ [extracellular] → L-Valine [cytoplasm] + H+ [cytoplasm]
   Genes: PROKKA_02688 or PROKKA_03730

2. L-Valine ABC transporter
   External L-Valine [extracellular] + ATP [cytoplasm] → L-Valine [cytoplasm] + ADP [cytoplasm] + Orthophosphate [cytoplasm]
   Genes: PROKKA_03277 and PROKKA_03274

Genes: PROKKA_02688, PROKKA_03730, PROKKA_03277, PROKKA_03274

Subsystem: VAL transport